Ltb (MGI:MGI:104796)
GO-CAM causal activity model. Organism: Mus musculus.

Annotated activities:
- Ltb acts causally upstream of or within lymph node development [mutant phenotype: PMID 9256477]
- Ltb acts causally upstream of or within gene expression (occurs in elbow skin) [mutant phenotype: PMID 17673451]
- Ltb acts causally upstream of or within skin development (results in development of elbow skin) [mutant phenotype: PMID 17673451]
Other statements:
- Ltb (located in plasma membrane) [author statement supported by traceable reference: PMID 9133428]